# 3-Deoxyoctulosonyl-lipopolysaccharide
KEGG compound C06744

[Reactions]
3-Deoxyoctulosonyl-lipopolysaccharide + H2O <=> 3-Deoxy-D-manno-octulosonate + Lipopolysaccharide (R06054, EC 3.2.1.144)
